# O78-antigen biosynthesis glycosyltransferase
KEGG ortholog K26074
Symbol: wejQ

[Functional classification]
* KEGG Orthology (KO) > Brite Hierarchies > Protein families: metabolism > Lipopolysaccharide biosynthesis proteins
* Lipopolysaccharide biosynthesis proteins > O-antigen repeat unit

[Cross-references]
* COG: COG0438
* CAZy: GT4

[References]
* Liu B et al. Development of a serogroup-specific DNA microarray for identification of Escherichia coli strains associated with bovine septicemia and diarrhea. Vet Microbiol 142:373-8 (2010) PMID:19932572
